# methyltransferase
KEGG ortholog K16414
Symbol: stiK

Pathways
  Type I polyketide structures (map01052)

Functional classification
  KEGG Orthology (KO) > Brite Hierarchies > Protein families: metabolism > Polyketide biosynthesis proteins
  Polyketide biosynthesis proteins > Polyketide tailoring proteins > Methylase

References
  Gaitatzis N et al. The biosynthesis of the aromatic myxobacterial electron transport inhibitor stigmatellin is directed by a novel type of modular polyketide synthase. J Biol Chem 277:13082-90 (2002) PMID:11809757
